c-MYC-BIN1 complex
Organism: Homo sapiens
Complex Portal accession: CPX-514
Assembly: Heterodimer

Transcriptional suppressor complex. Binding of BIN1 to c-MYC inhibits the transcription factor activity of c-MYC and the complex thus acts as a tumor suppressor.

Properties: BIN1 interacts with c-Myc via its c-Myc binding domain. The c-MYC-BIN1 interaction can be inhibited by phosphorylation of c-Myc at Ser-62. Alternative splicing of the Bin1 transcript results in ubiquitous, tissue-specific and tumor-specific isoforms of Bin1 proteins.

Gene Ontology: transcription corepressor activity (GO:0003714); RNA polymerase II transcription repressor complex (GO:0090571); negative regulation of transcription from RNA polymerase II promoter (GO:0000122); regulation of cell cycle process (GO:0010564); nucleus (GO:0005634)

Components:
1. BIN1 (Myc box-dependent-interacting protein 1, UniProt O00499), 1 copy
2. MYC (Myc proto-oncogene protein, UniProt P01106), 1 copy

Disease: Cancer [MONDO:0004992]: BIN1 isoform 11 (BIN1+12A) is alternatively spliced to contain an extra 15 residues in exon 12A which facilitates intramolecular polyproline-SH3 domain (IPR001452) interaction in tumor-tissues that inhibits its interaction with c-MYC and abrogates c-MYC's tumor suppressor activity.
PDB structures: 1mv0
Evidence: physical interaction evidence used in manual assertion (ECO:0000353); intact:EBI-7689250
References: PMID 15992821, PMID 10412034, PMID 8782822